Kinetic measurements of one enzymatic reaction
Burkholderia cepacia: 2,6-dioxo-6-phenylhexa-3-enoate hydrolase (EC 3.7.1.8), bphD (Q2VLB9). Source: Identification of a Serine Hydrolase as a Key Determinant in the Microbial Degradation of Polychlorinated Biphenyls (PMID 10821847).
  - forward direction; recombinant; pH 7.5, 25 °C; kcat/Km(2-Hydroxy-6-oxo-6-phenylhexa-2,4-dienoate) 2.25e+07 ± 6e+05 M^-1 s^-1, Km(2-Hydroxy-6-oxo-6-phenylhexa-2,4-dienoate) 1.9e-07 ± 1e-08 M, kcat 4.18 ± 0.03 s^-1
  - forward direction; inhibited by 2-Hydroxy-4-chloro-6-oxo-6-phenylhexa-2,4-dienoate; rate law Competitive inhibition; recombinant; pH 7.5, 25 °C; kcat/Km(2-Hydroxy-4-chloro-6-oxo-6-phenylhexa-2,4-dienoate) 160 ± 20 M^-1 s^-1, kcat 0.00059 ± 6e-05 s^-1, Ki(2-Hydroxy-4-chloro-6-oxo-6-phenylhexa-2,4-dienoate) 3.6e-06 ± 2e-07 M
  - forward direction; inhibited by 2,4-Dihydroxy-6-oxo-6-phenylhexa-2,4-dienoate; rate law Competitive inhibition; recombinant; pH 7.5, 25 °C; Ki(2,4-Dihydroxy-6-oxo-6-phenylhexa-2,4-dienoate) 9.5e-07 ± 4e-08 M, kcat 0.0055 ± 0.0008 s^-1, kcat/Km(2,4-Dihydroxy-6-oxo-6-phenylhexa-2,4-dienoate) 5800 ± 800 M^-1 s^-1
  - forward direction; inhibited by 2-Hydroxy-3-chloro-6-oxo-6-phenylhexa-2,4-dienoate; rate law Competitive inhibition; recombinant; pH 7.5, 25 °C; Ki(2-Hydroxy-3-chloro-6-oxo-6-phenylhexa-2,4-dienoate) 5.7e-07 ± 4e-08 M
Burkholderia xenovorans: 2,6-dioxo-6-phenylhexa-3-enoate hydrolase (EC 3.7.1.8).
  - forward direction; rate law Michaelis-Menten; recombinant; pH 7.5, 24.9 °C; Km(2-Hydroxy-6-oxo-6-phenylhexa-2,4-dienoate) 2.5e-07 ± 1e-08 M, kcat/Km(2-Hydroxy-6-oxo-6-phenylhexa-2,4-dienoate) 2e+07 ± 8e+05 M^-1 s^-1, kcat 5 ± 0.07 s^-1, Vmax 0.0001567 ± 1.667e-06 katal g^-1, concentration(2-Hydroxy-6-oxo-6-phenylhexa-2,4-dienoate) 0 to 6e-06 M
Burkholderia xenovorans: 2,6-dioxo-6-phenylhexa-3-enoate hydrolase (EC 3.7.1.8), bphD (P47229). Source: The molecular basis for inhibition of BphD, a C-C bond hydrolase involved in polychlorinated biphenyls degradation: large 3-substituents prevent tautomerization (PMID 17932031).
  - forward direction; rate law Michaelis-Menten; pH 7.5, 25 °C; kcat/Km(2-Hydroxy-6-oxo-6-phenylhexa-2,4-dienoate) 3.2e+07 M^-1 s^-1, kcat 6.5 s^-1, Km(2-Hydroxy-6-oxo-6-phenylhexa-2,4-dienoate) 2e-07 M
Burkholderia xenovorans LB400: 2,6-dioxo-6-phenylhexa-3-enoate hydrolase (EC 3.7.1.8), bphD (P47229). Source: Kinetic and structural insight into the mechanism of BphD, a C-C bond hydrolase from the biphenyl degradation pathway (PMID 16964968).
  - forward direction; recombinant; pH 7.5, 25 °C; kcat 6.5 ± 0.5 s^-1, concentration(2-Hydroxy-6-oxo-6-phenylhexa-2,4-dienoate) 9.46e-05 M
  - forward direction; recombinant; pH 7.5, 3.2 °C; concentration(unknown compound) 8e-06 M, kcat 0.98 ± 0.06 s^-1, concentration(2-Hydroxy-6-oxo-6-phenylhexa-2,4-dienoate) 0 to 4e-06 M, Km(2-Hydroxy-6-oxo-6-phenylhexa-2,4-dienoate) 3e-07 ± 8e-08 M
  - forward direction; rate law Competitive product inhibition; recombinant; pH 7.5, 25 °C; concentration(2-Hydroxy-6-oxo-6-phenylhexa-2,4-dienoate) 9.46e-05 M, Ki(Benzoate) 0.000165 ± 2e-05 M
  - forward direction; rate law Competitive product inhibition; recombinant; pH 7.5, 5 °C; Ki(Benzoate) 0.00022 ± 3e-05 M, Km(2-Hydroxy-6-oxo-6-phenylhexa-2,4-dienoate) 2.1e-07 ± 2e-08 M, concentration(2-Hydroxy-6-oxo-6-phenylhexa-2,4-dienoate) 2.4e-07 to 4.6e-06 M, Vmax 9.834e-05 ± 3.333e-06 katal g^-1
  - forward direction; rate law Mixed product inhibition; recombinant; pH 7.5, 5 °C; concentration(2-Hydroxy-6-oxo-6-phenylhexa-2,4-dienoate) 2.3e-07 to 5.9e-06 M, Ki(2-Hydroxy-2,4-pentadienoate) 0.00012 ± 3e-05 M, Km(2-Hydroxy-6-oxo-6-phenylhexa-2,4-dienoate) 4.5e-07 ± 8e-08 M, Ki(2-Hydroxy-2,4-pentadienoate) 8.4e-05 ± 4.1e-05 M, Vmax 6.667e-05 ± 3.333e-06 katal g^-1
  - forward direction
Mycobacterium tuberculosis: 2,6-dioxo-6-phenylhexa-3-enoate hydrolase (EC 3.7.1.8).
  - forward direction; recombinant; pH 8, 24.9 °C; Vmax/Km(2-Hydroxy-6-oxo-6-phenylhexa-2,4-dienoate) 0.028 ± 0.007 s^-1, Km(2-Hydroxy-6-oxo-6-phenylhexa-2,4-dienoate) 1.9e-05 ± 6e-06 M, Vmax 9e-09 ± 3e-09 M s^-1
Mycobacterium tuberculosis: 2,6-dioxo-6-phenylhexa-3-enoate hydrolase (EC 3.7.1.8), hsaD (P9WNH5). Source: Characterization of a carbon-carbon hydrolase from Mycobacterium tuberculosis involved in cholesterol metabolism (PMID 19875455).
  - forward direction; rate law Michaelis-Menten; recombinant; 25 °C; Km(2-Hydroxy-6-oxo-6-phenylhexa-2,4-dienoate) 8e-06 ± 1e-06 M, concentration(2-Hydroxy-6-oxo-6-phenylhexa-2,4-dienoate) 5e-07 to 3e-05 M, kcat/Km(2-Hydroxy-6-oxo-6-phenylhexa-2,4-dienoate) 9000 ± 1000 M^-1 s^-1, kcat 0.066 ± 0.005 s^-1

Reaction: H2O + 2-Hydroxy-6-oxo-6-phenylhexa-2,4-dienoate <-> Benzoate + 2-Hydroxy-2,4-pentadienoate (SABIO-RK)
Pathways: Degradation of aromatic compounds; Dioxin degradation; Metabolic pathways; Microbial metabolism in diverse environments
KEGG Reaction: R02606
MetaNetX Reaction: MNXR151142